fermt2 (ZFIN:ZDB-GENE-050506-132)
GO-CAM causal activity model. Organism: Danio rerio.

Annotated activities:
- fermt2 acts causally upstream of or within cell migration [genetic interaction: PMID 24599960]
- fermt2 acts causally upstream of or within cardiac muscle tissue morphogenesis [mutant phenotype: PMID 18174465]
- fermt2 acts causally upstream of or within cytoskeleton organization [mutant phenotype: PMID 18174465]
- fermt2 acts causally upstream of or within angiogenesis [mutant phenotype: PMID 21378273]
Other statements:
- fermt2 (located in intercalated disc) [mutant phenotype: PMID 18174465]